Hemagglutinin-neuraminidase (gene HN, UniProt P12562, HMDBP14343)

Organism: Human parainfluenza 3 virus (strain TEX/545/80)
EC: 3.2.1.18
Specific function: Attaches the virus to sialic acid-containing cell receptors and thereby initiating infection. Binding of HN protein to the receptor induces a conformational change that allows the F protein to trigger virion/cell membranes fusion (By similarity).Neuraminidase activity ensures the efficient spread of the virus by dissociating the mature virions from the neuraminic acid containing glycoproteins.
Domains: HN (PF00423)

Gene Ontology
Biological process: virion attachment to host cell; viral entry into host cell
Cellular component: virion membrane; host cell plasma membrane; viral envelope; integral to membrane
Molecular function: exo-alpha-(2->3)-sialidase activity; exo-alpha-(2->6)-sialidase activity; exo-alpha-(2->8)-sialidase activity; host cell surface receptor binding

References
PMID 2827373